# imidazole glycerol-phosphate synthase subunit HisH
KEGG ortholog K02501
Symbol: hisH
EC: 4.3.2.10

Reactions catalysed:
N-(5'-Phospho-D-1'-ribulosylformimino)-5-amino-1-(5''-phospho-D-ribosyl)-4-imidazolecarboxamide + L-Glutamine <=> D-erythro-1-(Imidazol-4-yl)glycerol 3-phosphate + 1-(5'-Phosphoribosyl)-5-amino-4-imidazolecarboxamide + L-Glutamate (R04558)

Pathways:
Histidine metabolism (map00340)
Metabolic pathways (map01100)
Biosynthesis of secondary metabolites (map01110)
Biosynthesis of amino acids (map01230)

Modules:
Histidine biosynthesis, PRPP => histidine (M00026)

Functional classification:
Enzymes > 4. Lyases > 4.3  Carbon-nitrogen lyases > 4.3.2  Amidine-lyases > 4.3.2.10  imidazole glycerol-phosphate synthase

Genes in model organisms:
Escherichia coli K-12 MG1655: hisH
Bacillus subtilis subsp. subtilis 168: hisH
Mycobacterium tuberculosis H37Rv: hisH
Pseudomonas aeruginosa PAO1: hisH2, hisH1
Synechocystis sp. PCC 6803: hisH

Cross-references:
COG: COG0118
GO: 0000107

References:
Douangamath A et al. Structural evidence for ammonia tunneling across the (beta alpha)(8) barrel of the imidazole glycerol phosphate synthase bienzyme complex. Structure 10:185-93 (2002) doi:10.1016/S0969-2126(02)00702-5
